Data on one enzyme class from the literature (BRENDA)
Reaction: [acetyl-CoA carboxylase] phosphate + H2O = [acetyl-CoA carboxylase] + phosphate

Ingebritsen, T.S.; Stewart, A.A.; Cohen, P. The protein phosphatases involved in cellular regulation. 6. Measurement of type-1 and type-2 protein phosphatases in extracts of mammalian tissues. An assessment of their physiological roles (1983), Eur. J. Biochem., 132, 297-307.
Organisms: Rattus norvegicus
Substrates and products: [acetyl-CoA carboxylase]-phosphate + H2O -> acetyl-CoA carboxylase + phosphate
Metals and ions: Mg2+ (activates); Mn2+ (activates)
Source tissue: liver

Thampy, K.G.; Wakil, S.J. Activation of acetyl-CoA carboxylase (1985), J. Biol. Chem., 260, 6318-6323.
Organisms: Rattus norvegicus
Substrates and products: phosphohistone + H2O -> histone + phosphate; [acetyl-CoA carboxylase]-phosphate + H2O -> acetyl-CoA carboxylase + phosphate; [phosphoralase a]-phosphate + H2O -> phosphoralase a + phosphate; [phosphorylase a]-phosphate -> [phosphorylase a] + phosphate
Metals and ions: Mn2+ (dependent on)
Inhibitors (-): no inhibition by the rat liver phosphorylase phosphatase inhibitor protein
KM: 0.0002 mM for [acetyl-CoA carboxylase]-phosphate; 0.0055 mM for [phosphorylase a]-phosphate; 0.02 mM for phosphohistone
Specific activity: 181 µmol/min/mg
Source tissue: liver
pH optimum: 7.5 (dephosphorylation of [acetyl-CoA carboxylase]-phosphate)

Krakower, G.R.; Kim, K.H. Purification and properties of acetyl-CoA carboxylase phosphatase (1981), J. Biol. Chem., 256, 2408-2413.
Organisms: Rattus norvegicus
Substrates and products: p-nitrophenyl phosphate + H2O -> p-nitrophenol + phosphate; phosphoprotamine + H2O -> protamine + phosphate; [3-hydroxy-3-methylglutaryl-CoA reductase]-phosphate + H2O -> 3-hydroxy-3-methylglutaryl-CoA reductase + phosphate; [acetyl-CoA carboxylase]-phosphate + H2O -> acetyl-CoA carboxylase + phosphate; [glycogen phosphorylase A]-phosphate -> [glycogen phosphorylase A] + phosphate; [glycogen-phosphorylase a]-phosphate + H2O -> glycogen-phosphorylase a + phosphate; [glycogen-synthase]-phosphate + H2O -> glycogen-synthase + phosphate; [phosphoralase a]-phosphate + H2O -> phosphoralase a + phosphate
Inhibitors (-): acetyl-CoA carboxylase (inhibits dephosphorylation of phosphoprotamine); F- (50 mM, no effect on dephosphorylation of [acetyl-CoA carboxylase], strong inhibition of the dephosphorylation of [phosphorylase a]-phosphate); phosphate (strong inhibitor when phosphoprotamine or [phosphorylase a]-phosphate is the substrate, the effect is far less apparent when [acetyl-CoA carboxylase]-phosphate is used as the substrate)
KM: 0.0015 mM for [acetyl-CoA carboxylase]-phosphate; 0.037 mM for [glycogen phosphorylase A]-phosphate; 0.076 mM for phosphoprotamine; 1.34 mM for p-nitrophenyl phosphate
Specific activity: 871 µmol/min/mg
Source tissue: epididymis; fat pad
Subunits: monomer (1 * 71000, SDS-PAGE)
Molecular weight: 71000 Da (gel filtration)
Storage: 4°C, stable for several weeks
Organic solvents: Ethanol (stable in presence of ethanol over long periods of time)

Shiao, M.S.; Drong, R.F.; Porter, J.W. The purification and properties of a protein kinase and the partial purification of a phosphoprotein phosphatase that inactivate and activate acetyl-CoA carboxylase (1981), Biochem. Biophys. Res. Commun., 98, 80-87.
Organisms: Rattus norvegicus
Substrates and products: [acetyl-CoA carboxylase]-phosphate + H2O -> acetyl-CoA carboxylase + phosphate
Metals and ions: Mg2+ (activates)
Localisation: cytosol
Source tissue: liver
Molecular weight: 200000-250000 Da (gel filtration)

Palanivel, R.; Veluthakal, R.; McDonald, P.; Kowluru, A. Further evidence for the regulation of acetyl-CoA carboxylase activity by a glutamate- and magnesium-activated protein phosphatase in the pancreatic beta cell: defective regulation in the diabetic GK rat islet (2005), Endocrine, 26, 71-77.
Organisms: Rattus norvegicus
Activators (+): Mg2+ (activation of carboxymethylation of 36 kDa subunit of enzyme); not activating carboxymethylation: glutamate
Inhibitors (-): okadaic acid (inhibitis carboxymethylation of 36 kDa subunit of enzyme)
Source tissue: pancreas (pancreatic beta-cell, normal islets and islets derived from the diabetic Goto-Kakizaki rat)
Application: medicine (in pancreatic islets derived from diabetic rats, marked reduction of magnesium- and glutamate-sensitive enzyme activity)

Ray, S.; Wilkinson, C.; Paul, K. Regulation of Trypanosoma brucei acetyl coenzyme A carboxylase by environmental lipids (2018), mSphere, 3, e00164 .
Organisms: Trypanosoma brucei
Function: physiological function (in procyclic forms ofTrypasnosoma brucei, supplementation of media with the fatty acid stearate or lipids leads to 32.9fold increase in phosphorylation of acetyl coenzyme A carboxylase. Phosphorylation inhibits acetyl coenzyme A carboxylase activity)

Enzyme: EC 3.1.3.44: [acetyl-CoA carboxylase]-phosphatase.
Class: Hydrolases > Acting on ester bonds > Phosphoric-monoester hydrolases
Synonyms: phosphatase, acetyl coenzyme A carboxylase, acetyl-CoA carboxylase phosphatase, protein phosphatase 2A, GAPP
BRENDA pathways: degradation of aromatic, nitrogen containing compounds
KEGG pathways: Aminobenzoate degradation; Microbial metabolism in diverse environments
Palanivel 2005, Names used: GAPP